Organism: Bacillus subtilis 168
Source: DBTBS 4.1

Genes
Genes Synonyms Direction Genome position Function COG ID
dacB
- 2423383..2424531 COG1686M
spmA ypuJ - 2422805..2423395 COG2715R
spmB ypuK - 2422264..2422800 COG0700S

Operon evidence: lacZ transcriptional fusions
Reference: Popham DL, et al. (1995), Sorokin A, et al. (1993)

Promoters

Binding factor Regulation Location Absolute position Binding seq.(cis-element) Experimental evidence
SigE Promoter -36:+7 2424552..2424594 TTATTCATAACTGATGGACATGCGCATAAACTTGTACAAACCA Simpson EB, et al. (1994): PE
Buchanan CE & Ling ML (1992): DB, immunoassay

Terminator

Terminator sequence Absolute position Position from stop codon Free energy [kcal/mol] Downstream of
GTTACGTTATTATTTGGGAGCGCCTGAAAACGGCGTTTTTTTTAGATTTG
     >>>>>>>>>>>>>    <<<<<<<<<<<<
2422257..2422285
-21..7
-8.3
spmB

Regulated operon: dacB-spmAB
